A biochemical reaction

[Equation]
Calcidiol + 2 Reduced adrenal ferredoxin + 2 H+ + Oxygen <=> Calcitriol + Oxidized adrenal ferredoxin + H2O

[Compounds]
- H2O (C00001, H2O)
- Oxygen (C00007, O2)
- H+ (C00080, H)
- Reduced adrenal ferredoxin (C00662)
- Oxidized adrenal ferredoxin (C00667)
- Calcidiol (C01561, C27H44O2)
- Calcitriol (C01673, C27H44O3)

[Substrate-product pairs]
- Calcidiol / Calcitriol (RC00723)

[Pathways]
- Steroid biosynthesis (map00100)
- Metabolic pathways (map01100)

[Modules]
- Cholecalciferol biosynthesis (M00103)

This reaction is calcidiol,adrenodoxin:oxygen oxidoreductase (1-hydroxylating).
KEGG reaction R03610

[Enzymes]
- calcidiol 1-monooxygenase (EC 1.14.15.18)

[Orthologs]
- calcidiol 1-monooxygenase (25-hydroxyvitamin D3 1alpha-hydroxylase) (CYP27B1, K07438): human CYP27B1

[Cross-references]
- RHEA: 20576
